Ergot alkaloid biosynthesis: steps and enzymes across species

Class: Alkaloid biosynthesis. Curated in 14 organisms.

Members:
- FAD-linked oxidoreductase easE (EC 1.-.-.-), 8 proteins
- 4-dimethylallyltryptophan N-methyltransferase easF (EC 2.1.1.261), 8 proteins: 4-(3-methylbut-2-enyl)-L-tryptophan + S-adenosyl-L-methionine = 4-(3-methylbut-2-enyl)-L-abrine + S-adenosyl-L-homocysteine + H(+)
- Catalase easC (EC 1.11.-.-), 7 proteins
- Chanoclavine-I dehydrogenase easD (EC 1.1.1.332), 7 proteins: chanoclavine-I + NAD(+) = chanoclavine-I aldehyde + NADH + H(+)
- Tryptophan dimethylallyltransferase (EC 2.5.1.34), 7 proteins: dimethylallyl diphosphate + L-tryptophan = 4-(3-methylbut-2-enyl)-L-tryptophan + diphosphate
- D-lysergyl-peptide-synthetase subunit 1 (EC 2.3.1.-), 5 proteins
- Agroclavine dehydrogenase (EC 1.5.1.46), 4 proteins: agroclavine + NADP(+) = didehydroagroclavine + NADPH + H(+)
- Tryptophan dimethylallyltransferase 1 (EC 2.5.1.34), 3 proteins: dimethylallyl diphosphate + L-tryptophan = 4-(3-methylbut-2-enyl)-L-tryptophan + diphosphate
- D-lysergyl-peptide-synthetase subunit 2 (EC 2.3.1.-), 3 proteins
- Cytochrome P450 monooxygenase cloA (EC 1.-.-.-), 2 proteins
- Tryptophan dimethylallyltransferase 2 (EC 2.5.1.34), 2 proteins: dimethylallyl diphosphate + L-tryptophan = 4-(3-methylbut-2-enyl)-L-tryptophan + diphosphate
- Dioxygenase easH (EC 1.14.11.-), 2 proteins
- D-lysergyl-peptide-synthetase subunit 3 (EC 2.3.1.-), 2 proteins
- Chanoclavine-I dehydrogenase (EC 1.1.1.332), 1 protein: chanoclavine-I + NAD(+) = chanoclavine-I aldehyde + NADH + H(+)
- 4-dimethylallyltryptophan N-methyltransferase (EC 2.1.1.261), 1 protein: 4-(3-methylbut-2-enyl)-L-tryptophan + S-adenosyl-L-methionine = 4-(3-methylbut-2-enyl)-L-abrine + S-adenosyl-L-homocysteine + H(+)
- Chanoclavine-I aldehyde reductase easA (EC 1.3.1.100), 1 protein: dihydrochanoclavine-I aldehyde + NADP(+) = chanoclavine-I aldehyde + NADPH + H(+)
- Festuclavine dehydrogenase easG (EC 1.5.1.44), 1 protein: festuclavine + NAD(+) = 6,8-dimethyl-6,7-didehydroergoline + NADH + H(+)
- Cytochrome P450 monooxygenase easK (EC 1.-.-.-), 1 protein
- Fumigaclavine A dimethylallyltransferase easL (EC 2.5.1.100, 3.4.11.17), 1 protein: fumigaclavine A + dimethylallyl diphosphate = fumigaclavine C + diphosphate; an N-terminal L-tryptophanyl-L-alpha-aminoacyl-[peptide] + H2O = an N-terminal L-alpha-aminoacyl-[peptide] + L-tryptophan
- Cytochrome P450 monooxygenase easM (EC 1.-.-.-), 1 protein
- Fumigaclavine B O-acetyltransferase easN (EC 2.3.1.205), 1 protein: fumigaclavine B + acetyl-CoA = fumigaclavine A + CoA
- Chanoclavine-I aldehyde reductase fgaOx3 (EC 1.3.1.100), 1 protein: dihydrochanoclavine-I aldehyde + NADP(+) = chanoclavine-I aldehyde + NADPH + H(+)
- Tryptophan dimethylallyltransferase ifgA (EC 2.5.1.34), 1 protein: dimethylallyl diphosphate + L-tryptophan = 4-(3-methylbut-2-enyl)-L-tryptophan + diphosphate
- 4-dimethylallyltryptophan N-methyltransferase ifgB (EC 2.1.1.261), 1 protein: 4-(3-methylbut-2-enyl)-L-tryptophan + S-adenosyl-L-methionine = 4-(3-methylbut-2-enyl)-L-abrine + S-adenosyl-L-homocysteine + H(+)
- FAD-linked oxidoreductase ifgC (EC 1.-.-.-), 1 protein
- Catalase ifgD (EC 1.11.-.-), 1 protein
- Chanoclavine-I dehydrogenase ifgE (EC 1.1.1.-), 1 protein
- Festuclavine synthase I (EC 1.5.1.44), 1 protein: festuclavine + NAD(+) = 6,8-dimethyl-6,7-didehydroergoline + NADH + H(+)
- Festuclavine synthase II (EC 1.5.1.44), 1 protein: festuclavine + NAD(+) = 6,8-dimethyl-6,7-didehydroergoline + NADH + H(+)
- Chanoclavine-I aldehyde reductase ifgG (EC 1.3.1.100), 1 protein: dihydrochanoclavine-I aldehyde + NADP(+) = chanoclavine-I aldehyde + NADPH + H(+)
- Fumigaclavine B O-acetyltransferase ifgI (EC 2.3.1.205), 1 protein: fumigaclavine B + acetyl-CoA = fumigaclavine A + CoA
- Aldehyde reductase FrzD (EC 1.3.1.-), 1 protein: (1S,4S)-4-[(4-hydroxyphenyl)methyl]-2,5-diazaspiro[bicyclo[3.2.1]octane-6,1'-cyclohexane]-2',5'-dien-4'-one + 2 NADPH + 2 H(+) = (1S,4S)-4-[(4-hydroxyphenyl)methyl]-2,5-diazaspiro[bicyclo[3.2.1]octane-6,1'-cyclohexan]-4'-one + 2 NADP(+)
